Caption: . Metal-induced ascorbate depletion. Numerous iron-containing hydroxylases that are involved in collagen, carnitine, catecholamine, and tyrosine metabolism all require ascorbic acid (AA) to maintain iron in reduced form. In tissue culture media, the level of AA is 1–5 μ M, and it is dependent on the source of serum. In cells AA is accumulated > 10- to 50-fold compared with the media levels because of uptake of both DHA, via Glut 1, and AA, via sodium-dependent ascorbate transporter SVCT2. Once oxidized to DHA, ascorbate can be reduced inside the cell, or be released from cells to the media in the form of DHA. In the media, DHA can be reduced to AA and transported back to cells. Ni(II) and Co(II), after binding to ligands, are capable of catalyzing ascorbate oxidation to DHA both in the media and inside the cell. In the presence of metals, DHA is not stable and can be hydrolyzed to diketogulonate (DKG) and other products. Arrows show the preferential pathway of metabolic conversion of ascorbate. Both Ni(II) and Co(II) could also block ascorbate transport into cells. The loss of intracellular ascorbate results in accumulation of oxidized iron [increased ratio Fe(III):Fe(II)] in the enzymes, which causes their inactivation.
Paper: Ascorbate Depletion: A Critical Step in Nickel Carcinogenesis?. Konstantin Salnikow, et al. Environ Health Perspect. 2005 May;113(5):577-584. PMC1257550, F3
Pathway figure: Ascorbate Depletion: A Critical Step in Nickel Carcinogenesis?
